2-Hydroxy-6-oxoocta-2,4,7-trienoate (cpd04362) in ModelSEED biochemistry

formula C8H7O4, charge -1, mass 167.0; SMILES C=CC(=O)/C=C/C=C(\O)C(=O)[O-]; InChIKey BJIODCHLKBGSCT-BZDQXIRASA-M

KEGG C07087

Formed in:
- O2 + 3-Vinylcatechol => H+ + 2-Hydroxy-6-oxoocta-2,4,7-trienoate (rxn03704, EC 1.13.11.2)
Consumed in:
- H2O + 2-Hydroxy-6-oxoocta-2,4,7-trienoate => H+ + Acrylate + Oxopent-4-enoate (rxn03663, EC 3.7.1.9)